Pathway: 3',5'-cyclic GMP degradation
Organism: Homo sapiens (Human)

Class: Purine metabolism

Sub-pathway: GMP from 3',5'-cyclic GMP
Step 1 of 1: cAMP and cAMP-inhibited cGMP 3',5'-cyclic phosphodiesterase 10A, gene PDE10A, UniProt Q9Y233, EC 3.1.4.17
  a nucleoside 3',5'-cyclic phosphate + H2O = a nucleoside 5'-phosphate + H(+) [RHEA:14653] PMID:10373451, PMID:10393245, PMID:17389385, PMID:27058447
  3',5'-cyclic AMP + H2O = AMP + H(+) [RHEA:25277] PMID:10373451, PMID:10393245, PMID:16330539, PMID:17389385, PMID:27058447
  3',5'-cyclic GMP + H2O = GMP + H(+) [RHEA:16957] PMID:10373451, PMID:10393245, PMID:17389385, PMID:27058447
  Cofactors: a divalent metal cation
  Regulation: Inhibited by dipyridamole and moderately by IBMX. cGMP acts as an allosteric activator.
  Location: Cytoplasm, cytosol
  Evidence for the pathway: experimental (PMID:10373451, PMID:10393245, PMID:17389385, PMID:27058447)
Step 1 of 1: cGMP-specific 3',5'-cyclic phosphodiesterase, gene PDE5A, UniProt O76074, EC 3.1.4.35
  3',5'-cyclic GMP + H2O => GMP + H(+) [RHEA:16957] PMID:15260978, PMID:9714779
  Cofactors: Zn(2+), Mg(2+)
  Regulation: Sildenafil (Viagra) is a highly selective and potent inhibitor of PDE5A and is effective in the treatment of penile erectile dysfunction. Also inhibited by zaprinast.
Step 1 of 1: High affinity cGMP-specific 3',5'-cyclic phosphodiesterase 9A, gene PDE9A, UniProt O76083, EC 3.1.4.35
  3',5'-cyclic GMP + H2O = GMP + H(+) [RHEA:16957] PMID:18757755, PMID:21483814, PMID:9624146
  Cofactors: Zn(2+), Mg(2+)
  Regulation: Inhibited by zaprinast; inhibitor is however not specific to PDE9A (PubMed:9624146). Specifically inhibited by BAY-73-6691 (1-(2-chlorophenyl)-6-((2R)-3,3,3- trifluoro-2-methylpropyl)-1,5-dihydro-4H-pyrazolo(3,4-d)pyrimidine-4-one) (PubMed:16150925). BAY-73-9961 has two enantiomers, (R) and (S), due to the presence of a chiral center, and both forms vary in their pattern of interaction (PubMed:20121115, PubMed:21483814). Specifically inhibited by PF-4181366 (4H-Pyrazolo[3,4-d]pyrimidin-4-one, 1- cyclopentyl-1,5-dihydro-6-[(3S,4S)-4-methyl- 1-(6-quinoxalinylmethyl)-3-pyrrolidinyl]-one) (PubMed:19919087). Specifically inhibited by PF-4449613 ((R)-6-(1-(3-phenoxyazetidin-1-yl)ethyl)-1-(tetrahydro-2H-pyran-4-yl)-1H-pyrazolo[3,4-d]pyrimidin- 4(5H)-one) (PubMed:25799991). Specifically inhibited by inhibitor 28 (2-((1-(2-Chlorophenyl)-4-hydroxy-1Hpyrazolo[ 3,4-d]pyrimidin-6-yl)amino)-N-(4- methoxyphenyl)propanamide): inhibitor forms a hydrogen bond with Tyr-484 and Gln-513 (PubMed:22985069). Specifically inhibited by 1-Cyclopentyl-6-[(1r)-1-(3-phenoxyazetidin- 1-Yl)ethyl]-1,5-dihydro-4h-pyrazolo[3,4-D] pyrimidin-4-one: inhibitor forms a hydrogen bond with Tyr-484 and Gln-513 (PubMed:23025719).
  Location: [Isoform PDE9A1]: Cell projection, ruffle membrane. Cytoplasm, perinuclear region. Golgi apparatus. Endoplasmic reticulum. Cell membrane, sarcolemma. [Isoform PDE9A2]: Cell projection, ruffle membrane. Cytoplasm, perinuclear region. [Isoform PDE9A3]: Cytoplasm. Endoplasmic reticulum. [Isoform PDE9A17]: Cytoplasm. Endoplasmic reticulum
  Function: Specifically hydrolyzes the second messenger cGMP, which is a key regulator of many important physiological processes. Highly specific: compared to other members of the cyclic nucleotide phosphodiesterase family, has the highest affinity and selectivity for cGMP (PubMed:18757755, PubMed:21483814, PubMed:9624146). Specifically regulates natriuretic-peptide-dependent cGMP signaling in heart, acting as a regulator of cardiac hypertrophy in myocytes and muscle. Does not regulate nitric oxide-dependent cGMP in heart (PubMed:25799991). Additional experiments are required to confirm whether its ability to hydrolyze natriuretic-peptide-dependent cGMP is specific to heart or is a general feature of the protein (Probable). In brain, involved in cognitive function, such as learning and long-term memory (By similarity).
